Peptide L-aspartate (cpd12208) in ModelSEED biochemistry

formula C5H5N2O4R2, charge -1, mass 159.0; SMILES *NC(=O)[C@H](CC(=O)[O-])NC(*)=O

Synonyms: [Ribosomal protein S12]-L-aspartate

KEGG C02871, C20756

Formed in:
- H2O + 4-N-(N-Acetyl-D-glucosaminyl)-protein <=> H+ + N-Acetyl-beta-D-glucosaminylamine + Peptide L-aspartate (rxn14348, EC 3.5.1.52)
- H2O + 4-N-(N-Acetyl-D-glucosaminyl)-protein <=> ADP + N-Acetyl-beta-D-glucosaminylamine + Peptide L-aspartate (rxn31733, EC 3.5.1.52)
Consumed in:
- O2 + 2-Oxoglutarate + Peptide L-aspartate <=> CO2 + Succinate + Peptide 3-hydroxy-L-aspartate (rxn06576, EC 1.14.11.16)
- 2 S-Adenosyl-L-methionine + Peptide L-aspartate + S-donor <=> S-Adenosyl-homocysteine + L-Methionine + 5'-Deoxyadenosine + [Ribosomal protein S12]-3-methylthioaspartate (rxn40398, EC 2.8.4.4)
- S-Adenosyl-L-methionine + Peptide L-aspartate + S-donor <=> L-Methionine + 5'-Deoxyadenosine + [Ribosomal protein S12]-3-thioaspartate (rxn40399)